Regulator: Quazepam
Type: chemical
Organism: Homo sapiens
Identifier: CHEBI:8694

Targets:
Quazepam (chemical) up-regulates the activity of GABA-A (a1-b1-g2) receptor (complex) by chemical activation. PMID 18790874